RHEA:34143: tetrahydrocannabinolic acid synthase

Enzyme classification: EC 1.21.3.7, tetrahydrocannabinolic acid synthase
Equation: cannabinerolate + O2 = Delta(9)-tetrahydrocannabinolate + H2O2
Left side:
- cannabinerolate: CHEBI:66961; formula C22H31O4, charge -1; SMILES CCCCCc1cc(O)c(C/C=C(/C)CCC=C(C)C)c(O)c1C(=O)[O-]
- O2 [dioxygen]: CHEBI:15379; formula O2, charge 0; SMILES O=O
Right side:
- Delta(9)-tetrahydrocannabinolate [Δ9-tetrahydrocannabinolate]: CHEBI:66963; formula C22H29O4, charge -1; SMILES CCCCCc1cc2c(c(O)c1C(=O)[O-])[C@@H]1C=C(C)CC[C@H]1C(C)(C)O2
- H2O2 [hydrogen peroxide]: CHEBI:16240; formula H2O2, charge 0; SMILES OO
Reaction SMILES (left to right): CCCCCC1=CC(O)=C(C/C=C(/C)CCC=C(C)C)C(O)=C1C(=O)[O-].O=O>>[H][C@@]12/C=C(/C)CC[C@@]1([H])C(C)(C)OC1=C2C(O)=C(C(=O)[O-])C(CCCCC)=C1.[H]OO[H]
Status: approved, chemically balanced.

Literature: PMID:15190053
